Compound: 2-Hydroxy-4-(1-oxo-1,3-dihydro-2H-inden-2-ylidene)-but-2-enoic acid
KEGG compound C07718

Properties:
Formula: C13H10O4
Exact mass: 230.0579
Mol weight: 230.22

Reactions:
3,4-Dihydroxyfluorene + Oxygen <=> 2-Hydroxy-4-(1-oxo-1,3-dihydro-2H-inden-2-ylidene)-but-2-enoic acid (R05410, EC 1.13.11.-)
2-Hydroxy-4-(1-oxo-1,3-dihydro-2H-inden-2-ylidene)-but-2-enoic acid + H2O <=> 2-Formyl-1-indanone + Pyruvate (R05538)

Pathways:
Polycyclic aromatic hydrocarbon degradation (map00624)
Microbial metabolism in diverse environments (map01120)

Cross-references:
PubChem: 9920
NIKKAJI: J2.765.233F
